MNXR176561: RXN-13021.c

Reaction: NADP(+) (MNXM5) + N-hydroxy-L-trihomomethionine (MNXM736769) + H2O (WATER) = L-trihomomethionine (MNXM730749) + O2 (MNXM735438) + NADPH (MNXM738702)
Mass and charge balanced.
Compounds:
- NADP(+) (MNXM5; chebi:58349), C21H25N7O17P3, charge -3, SMILES NC(=O)C1=CC=C[N+]([C@@H]2O[C@H](COP(=O)([O-])OP(=O)([O-])OC[C@H]3O[C@@H](N4C=NC5=C4N=CN=C5N)[C@H](OP(=O)([O-])[O-])[C@@H]3O)[C@@H](O)[C@H]2O)=C1
- N-hydroxy-L-trihomomethionine (MNXM736769; chebi:134666), C8H16NO3S, charge -1, SMILES CSCCCCC[C@H](NO)C(=O)[O-]
- H2O (WATER; mnx:WATER), H2O, charge 0, SMILES [H]O[H]
- L-trihomomethionine (MNXM730749; chebi:134633), C8H17NO2S, charge 0, SMILES CSCCCCC[C@H]([NH3+])C(=O)[O-]
- O2 (MNXM735438; chebi:15379), O2, charge 0, SMILES O=O
- NADPH (MNXM738702; chebi:57783), C21H26N7O17P3, charge -4, SMILES NC(=O)C1=CN([C@@H]2O[C@H](COP(=O)([O-])OP(=O)([O-])OC[C@H]3O[C@@H](N4C=NC5=C4N=CN=C5N)[C@H](OP(=O)([O-])[O-])[C@@H]3O)[C@@H](O)[C@H]2O)C=CC1
EC numbers: 1.14.13.-

The same reaction in each source database:
- ModelSEED rxn23322 (RXN-13021.c): NADPH + O2 + Trihomomethionine = H2O + NADP + N-hydroxytrihomomethionine
